# DAPK3 (death associated protein kinase 3)

Organism: Homo sapiens
Source: CollecTRI2
Regulator class: candidate transcription cofactor
Content: signed links from curated resources and from text mining of abstracts (ExTRI2); counts in brackets are statements of an increase or a decrease

Activated targets (20):
- CDKN1A (cyclin dependent kinase inhibitor 1A): ExTRI2; PMID 15001356
- VCAM1 (vascular cell adhesion molecule 1): ExTRI2; PMID 22868392
- SLC39A8 (solute carrier family 39 member 8): ExTRI2; PMID 29120360, 37495662, 34822840
- MAPK14 (mitogen-activated protein kinase 14): ExTRI2; PMID 24814693
- CCND1 (cyclin D1): ExTRI2; PMID 28075459
- ULK1 (unc-51 like autophagy activating kinase 1): ExTRI2; PMID 33037394
- AR (androgen receptor): ExTRI2; PMID 18084323
- SNAI1 (snail family transcriptional repressor 1): ExTRI2; PMID 25831050
- CTNNB1 (catenin beta 1): ExTRI2; PMID 25831050
- DNAH8 (dynein axonemal heavy chain 8): ExTRI2 (2 up, 0 down); PMID 28878014, 11384979
- HSPB1 (heat shock protein family B (small) member 1): ExTRI2; PMID 24814693
- DDX46 (DEAD-box helicase 46): ExTRI2; PMID 28878014
- MYH14 (myosin heavy chain 14): ExTRI2; PMID 11384979, 16005610, 17126281
- SOCS2 (suppressor of cytokine signaling 2): ExTRI2; PMID 16368145
- ESR1 (estrogen receptor 1): ExTRI2 (2 up, 0 down); PMID 27793668
- IL6 (interleukin 6): ExTRI2 (2 up, 0 down); PMID 34375503, 25723491
- CALM3 (calmodulin 3): ExTRI2 (2 up, 0 down); PMID 33710297
- PTEN (phosphatase and tensin homolog): ExTRI2; PMID 28900506
- SNAI2 (snail family transcriptional repressor 2): ExTRI2; PMID 25831050
- KCNQ1OT1 (KCNQ1 opposite strand/antisense transcript 1): ExTRI2; PMID 18070118

Repressed targets (9):
- NOTCH1 (notch receptor 1): ExTRI2; PMID 30446682
- EGFR (epidermal growth factor receptor): ExTRI2; PMID 27793668
- STAT3 (signal transducer and activator of transcription 3): ExTRI2 (2 up, 2 down); PMID 16219639, 32532922, 18515077, 35961135
- CDKN2A (cyclin dependent kinase inhibitor 2A): ExTRI2; PMID 20648475
- JAK2 (Janus kinase 2): ExTRI2 (0 up, 3 down); PMID 32532922
- ROCK1 (Rho associated coiled-coil containing protein kinase 1): ExTRI2; PMID 25723491
- CDH1 (cadherin 1): ExTRI2; PMID 25831050
- MTOR (mechanistic target of rapamycin kinase): ExTRI2; PMID 25304685
- SNAP29 (synaptosome associated protein 29): ExTRI2 (1 up, 1 down); PMID 31811899

Targets with no sign in the literature, given a positive sign by the database's default rules (13):
- PAWR (pro-apoptotic WT1 regulator): ExTRI2; PMID 19625447
- MYL9 (myosin light chain 9): ExTRI2; PMID 30381843
- DLK1 (delta like non-canonical Notch ligand 1): ExTRI2; PMID 12655782
- PTK2 (protein tyrosine kinase 2): ExTRI2; PMID 23454120
- ICAM1 (intercellular adhesion molecule 1): ExTRI2; PMID 24626840
- PPP1R14A (protein phosphatase 1 regulatory inhibitor subunit 14A): ExTRI2; PMID 16005610
- BECN1 (beclin 1): ExTRI2; PMID 26994142
- SLC30A1 (solute carrier family 30 member 1): ExTRI2; PMID 35513474
- CCN2 (cellular communication network factor 2): ExTRI2; PMID 19224396
- STMN3 (stathmin 3): ExTRI2; PMID 37236359
- MITF (melanocyte inducing transcription factor): ExTRI2; PMID 8659547
- IRAK2 (interleukin 1 receptor associated kinase 2): ExTRI2; PMID 15670593
- KLK3 (kallikrein related peptidase 3): ExTRI2; PMID 18084323, 23146908
